Regulon: DvMF_1708 regulon
Species: Desulfovibrio magneticus RS-1
Database: RegPrecise 3
Regulator family: CRP
Regulator locus tag: DMR_29690
Regulog: DvMF_1708 - Desulfovibrionales
Regulator type: Transcription factor
Size: 4 genes in 1 operons
Method: comparative genomics reconstruction; positions are relative to the first gene's start codon

Regulated operons:
Operon DMR_29660-DMR_29670-DMR_29680-DMR_29690
  Site: TTATCGTCCCCGCGATAG at -83 (score 6.7)
  DMR_29660: hypothetical membrane protein
  DMR_29670: fumarate reductase/succinate dehydrogenase flavoprotein domain protein
  DMR_29680: iron-sulfur binding protein
  DMR_29690: transcriptional regulator, Crp/Fnr family
